HEPN1 (Homo sapiens): relations recorded in Comparative Toxicogenomics Database

HEPN1 is affected by aflatoxin B1 [PMID 22100608]; benzo[a]pyrene [PMID 27901495]; calcitriol [PMID 21592394]; silicon dioxide [PMID 23806026]; testosterone [PMID 21592394]; urethane [PMID 28818685].